Caption: Changes in metabolite abundance in the glycerophospholipid metabolism pathway. A–C: Changes of glycerophospholipids; D: Changes of O-Phosphoethanolamine; E: Changes of phosphorylcholine. (*P < 0.05, **P < 0.01, ***P < 0.001, ****P < 0.0001)
Paper: Benzo[a]pyrene exposure affect the formation of dental hard tissue via the regulation of glycerophospholipid metabolism. Yue Pan, et al. BMC Oral Health. 2026;26(NA). PMC13285308, F6
Pathway figure: Changes in metabolite abundance in the glycerophospholipid metabolism pathway
